Summary diagram of the novel role of Znf179 in glioblastoma multiforme (GBM) cell cycle regulation and differentiation
Znf179 induces differentiation and growth arrest of human primary glioblastoma multiforme in a p53-dependent cell cycle pathway. Kuen-Haur Lee, et al. Sci Rep. 2017;7:4787. PMC5500472, F6

Summary diagram of the novel role of Znf179 in glioblastoma multiforme (GBM) cell cycle regulation and differentiation. Overexpression of Znf179 induces differentiation of primary GBM cells accompanied by elevated glial fibrillary acidic protein (GFAP) expression through upregulating several cell-cycle-related factors, i.e., p53, p21, and p27, and inducing cell-cycle arrest in the G0/G1 phase.

Automatic matches of the figure's words to Homo sapiens gene names (unchecked): RNF112, TP53, TP63, TP73, CDKN1A, TCEAL1, NSG1, H3P16, IFI27, PSMD9, ZNRD2, DCTN6, TMED7, H3P23, CDKN2A, H3P10, CDKL1, CDKL2, CDKL3, CDKL4, CDKL5, CDK3, CDK4, CDK5, CDK6, CDK7, CDK8, CDK9, CDK10, CDK11A, CDK11B, CDK12, CDK13, CDK14, CDK15, CDK16, CDK17, CDK18, CDK19, CDK20, CDK1, CDK2
